Fatty acid-binding protein (UniProt Q17284, HMDBP12443); also called Bt6

Organism: Blomia tropicalis
Specific function: FABP are thought to play a role in the intracellular transport of long-chain fatty acids and their acyl-CoA esters. Binds the natural fluorescent fatty acid cis-parinaric acid and oleic acid by competition, but not retinol, retinoic acid, cholesterol, dansylated or anthroxylated fatty acids such as dansyl-DL-aminocaprylic acid and 12-(9-anthroyloxy)-stereate.
Domains: Lipocalin (PF00061)

Associated metabolites:
cis-Parinaric acid

Gene Ontology:
Cellular component: cytoplasm
Molecular function: lipid binding

References:
PMID 9104789, PMID 10436389